Lamc1: innate immunity interactions
Curated in InnateDB. Organism: Mus musculus.

- Eed interacts with Lamc1 (physical association). coimmunoprecipitation, stem cell, embryo, PMID 24457600; affinity chromatography technology, PMID 24457600
- Stat4 interacts with Lamc1 (transcriptional regulation; Lamc1 dna). chromatin immunoprecipitation array, CD4-positive helper T cell, PMID 19710469